her6 (ZFIN:ZDB-GENE-980526-144)
Organism: Danio rerio
Type: Gene Ontology causal activity model

Annotated activities:
- hes1 acts causally upstream of or within Notch signaling pathway [mutant phenotype: PMID 15023930]
- hes1 acts causally upstream of or within regulation of neuron differentiation [mutant phenotype: PMID 19903880]
- hes1 acts causally upstream of or within thalamus development [mutant phenotype: PMID 19903880]
- hes1 acts causally upstream of or within somite specification [mutant phenotype: PMID 15023930]
- hes1 acts causally upstream of or within anterior/posterior pattern specification [mutant phenotype: PMID 15023930]
- hes1 acts causally upstream of or within regulation of neurogenesis [mutant phenotype: PMID 22595676]